Curated chemical-gene interactions, Comparative Toxicogenomics Database
Organism: Rattus norvegicus

Interactions in context:
- the compound binds to and results in decreased activity of GABRA1 protein (PMID 15698896)
- [the compound binds to and results in decreased activity of GABRA1 protein] which results in decreased susceptibility to the compound (PMID 15698896)
- [the compound binds to and results in decreased activity of GABRA1 protein] which results in decreased susceptibility to Zolpidem (PMID 15698896)

Compound: tert-butyl beta-carboline-3-carboxylate (MeSH C043232)
